yeast-GEM: Biotin metabolism
Organism: Saccharomyces cerevisiae S288C
5 reactions and 4 genes.

reaction | equation | compartment | EC | gene rule | PMID
r_0094: 8-amino-7-oxononanoate synthase | H+ + L-alanine + pimeloyl-CoA → 8-amino-7-oxononanoate + CO2 + CoA | cytoplasm | - | - | 16269718
r_0146: adenosylmethionine-8-amino-7-oxononanoate transaminase | 8-amino-7-oxononanoate + S-adenosyl-L-methionine ⇌ 7,8-diaminononanoate + S-adenosyl-4-methylthio-2-oxobutanoate | cytoplasm | 2.6.1.62 | BIO3 [YNR058W] | -
r_0335: dethiobiotin synthase | 7,8-diaminononanoate + ATP + CO2 ⇌ ADP + dethiobiotin + 3 H+ + phosphate | cytoplasm | 6.3.3.3 | BIO4 [YNR057C] | -
r_0229: biotin synthase | dethiobiotin + polysulphur ⇌ biotin + 2 H+ | cytoplasm | 2.8.1.6 | BIO2 [YGR286C] | -
r_0230: biotin-[acetyl-CoA-carboxylase] ligase | ATP + biotin + H+ → biotinyl-5'-AMP + diphosphate | cytoplasm | 6.3.4.-, 6.3.4.10, 6.3.4.11, 6.3.4.15, 6.3.4.9 | BPL1 [YDL141W] | 9688262